DNAAF10 (Homo sapiens): relations recorded in Comparative Toxicogenomics Database
Pathway Commons computed the links between genes from records about chemicals. Many just mean that two genes share a chemical or a treatment in the cited papers.

DNAAF10 has its state changed by AQP7 [PMID 11972053, 32406909]; AQP9 [PMID 11972053, 19341753, 32406909]; AS3MT [PMID 28537708, 32406909]; CTSL [PMID 23968587, 32406909]; GSTO1 [PMID 16930657, 32406909]; PNP [PMID 12928150, 19248796, 32406909]; SLCO1B1 [PMID 16479312, 32406909].
DNAAF10 is affected by 2-methylcholine [PMID 21179406]; aflatoxin B1 [PMID 20106945]; all-trans-retinoic acid [PMID 33167477]; arsenite(3-) [PMID 32406909]; atrazine [PMID 22378314]; bisphenol A [PMID 33670352]; carbamazepine [PMID 25979313]; cyclosporin A [PMID 20106945, 25562108, 27989131]; dicrotophos [PMID 28302478]; isobutanol [PMID 29432896]; methylmercury chloride [PMID 28001369]; ozone [PMID 35430440]; paracetamol [PMID 29067470]; sunitinib [PMID 31533062]; urethane [PMID 28818685].
DNAAF10 is in a complex with G3BP1.